Organism: Arabidopsis thaliana
Source: AGRIS AtRegNet

Targets (1):
- VND7 (AT1G71930), vascular related NAC-domain protein 7: direct, Taylor-Teeples et al. 2014, PMID 25533953

Regulon: AT1G05805 regulon
Regulator gene: basic helix-loop-helix (bHLH) DNA-binding superfamily protein
